# Ionotropic glutamate receptors
Class: ligand-gated ion channel

Members:
GluA1: GRIA1 (glutamate ionotropic receptor AMPA type subunit 1)
GluA2: GRIA2 (glutamate ionotropic receptor AMPA type subunit 2)
GluA3: GRIA3 (glutamate ionotropic receptor AMPA type subunit 3)
GluA4: GRIA4 (glutamate ionotropic receptor AMPA type subunit 4)
GluD1: GRID1 (glutamate ionotropic receptor delta type subunit 1)
GluD2: GRID2 (glutamate ionotropic receptor delta type subunit 2)
GluK1: GRIK1 (glutamate ionotropic receptor kainate type subunit 1)
GluK2: GRIK2 (glutamate ionotropic receptor kainate type subunit 2)
GluK3: GRIK3 (glutamate ionotropic receptor kainate type subunit 3)
GluK4: GRIK4 (glutamate ionotropic receptor kainate type subunit 4)
GluK5: GRIK5 (glutamate ionotropic receptor kainate type subunit 5)
GluN1: GRIN1 (glutamate ionotropic receptor NMDA type subunit 1)
GluN2A: GRIN2A (glutamate ionotropic receptor NMDA type subunit 2A)
GluN2B: GRIN2B (glutamate ionotropic receptor NMDA type subunit 2B)
GluN2C: GRIN2C (glutamate ionotropic receptor NMDA type subunit 2C)
GluN2D: GRIN2D (glutamate ionotropic receptor NMDA type subunit 2D)
GluN3A: GRIN3A (glutamate ionotropic receptor NMDA type subunit 3A)
GluN3B: GRIN3B (glutamate ionotropic receptor NMDA type subunit 3B)